EC 2.7.1.74: deoxycytidine kinase

Class: Transferases (EC 2.-.-.-) > Transferring phosphorus-containing groups (EC 2.7.-.-) > Phosphotransferases with an alcohol group as acceptor (EC 2.7.1.-)
Reaction catalysed:
- 2'-deoxycytidine + a ribonucleoside 5'-triphosphate = dCMP + a ribonucleoside 5'-diphosphate + H(+)
Rhea reactions: 2'-deoxycytidine + a ribonucleoside 5'-triphosphate = dCMP + a ribonucleoside 5'-diphosphate + H(+) (RHEA:20061); 2'-deoxycytidine + UTP = dCMP + UDP + H(+) (RHEA:46036); 2'-deoxycytidine + ATP = dCMP + ADP + H(+) (RHEA:46040)
Comments:
- Cytosine arabinoside can act as acceptor; all natural nucleoside triphosphates (except dCTP) can act as donors.

Swiss-Prot proteins (14 in 9 organisms):
- Bacillus subtilis (strain 168): dck (P37529)
- Bos taurus (Bovine): DCK (Q3MHR2)
- Fowlpox virus (strain NVSL) (FPV): FPV059 (P21974), FPV151 (Q9J579)
- Gallus gallus (Chicken): DCK2 (Q5ZJM7), DCK (Q5ZMF3)
- Homo sapiens (Human): DCK (P27707), TK2 (O00142)
- Macaca fascicularis (Crab-eating macaque) (Cynomolgus monkey): TK2 (Q9N0C5)
- Mus musculus (Mouse): Dck (P43346), Tk2 (Q9R088)
- Rattus norvegicus (Rat): Dck (P48769)
- Xenopus laevis (African clawed frog): dck.1.L (A0A1L8HV70), dck.2 (Q6DD33)
